A lipid-related gene of Arabidopsis thaliana (LIPID MAPS Proteome Database).

GO component: plasma membrane (IDA); vacuole (IDA)

This is AT5G64870, SPFH/Band 7/PHB domain-containing membrane-associated protein family (Arabidopsis thaliana).